EC 4.2.1.45: CDP-glucose 4,6-dehydratase (BRENDA)
Reaction: CDP-glucose = CDP-4-dehydro-6-deoxy-D-glucose + H2O
Class: Lyases > Carbon-oxygen lyases > Hydro-lyases
Synonyms: CDP-D-glucose 4,6-dehydratase, CDP-D-glucose-4,6-dehydratase, cytidine diphosphoglucose oxidoreductase, dehydratase, cytidine diphosphoglucose
KEGG pathways: Amino sugar and nucleotide sugar metabolism
MetaCyc pathways: CDP-4-dehydro-3,6-dideoxy-D-glucose biosynthesis; CDP-6-deoxy-D-gulose biosynthesis

Protein:
- Salmonella enterica subsp. enterica serovar Typhimurium, Azotobacter vinelandii, Yersinia pseudotuberculosis, Salmonella enterica subsp. enterica serovar Typhi [Glaser 1971, Bevill 1974, Hey 1966, Gavini 1997, Vogan 2002, Vogan 2004, Koropatkin 2005]
- Pasteurella pseudotuberculosis; Yersinia pseudotuberculosis [Matsuhashi 1966, He 1996, Hallis 1998, Chang 1998, Russell 1991, Yu 1992, Gonzalez-Porque 1972]

Reaction and mechanism:
- CDP-glucose = CDP-4-dehydro-6-deoxy-D-glucose + H2O (displacement of the hydroxyl-group at C-6 is stereospecific and occurs with inversion); Yersinia pseudotuberculosis [Russell 1991]
- CDP-glucose = CDP-4-dehydro-6-deoxy-D-glucose + H2O (stereochemistry, intramolecular oxidation-reduction that involves an internal hydrogen transfer from C-4 of the substrate to C-6 of the resulting product); Yersinia pseudotuberculosis [Hallis 1998]

Natural substrates and products:
- CDP-glucose -> ? (biosynthetic pathway of 3,6-dideoxysugars); Yersinia pseudotuberculosis [Hallis 1998]

Substrates and products:
- CDP-D-glucose -> CDP-4-dehydro-6-deoxy-D-glucose + H2O; Salmonella enterica subsp. enterica serovar Typhimurium, Yersinia pseudotuberculosis, Azotobacter vinelandii, Yersinia pseudotuberculosis 25VO, Salmonella enterica subsp. enterica serovar Typhi [Glaser 1971, Hey 1966, He 1996, Gavini 1997, Chang 1998, Russell 1991, Yu 1992, Gonzalez-Porque 1972, Vogan 2004, Koropatkin 2005]
- CDP-D-glucose -> CDP-4-dehydro-6-deoxy-D-glucose + H2O (product: CDP-6-deoxy-D-glycero-L-threo-4-hexulose); Yersinia pseudotuberculosis [Hallis 1998]
- CDP-D-glucose => CDP-4-dehydro-6-deoxy-D-glucose + H2O; Salmonella enterica subsp. enterica serovar Typhimurium, Yersinia pseudotuberculosis [Bevill 1974, Matsuhashi 1966, Vogan 2002]
- dCDP-D-glucose => dCDP-4-dehydro-6-deoxy-D-glucose + H2O; Salmonella enterica subsp. enterica serovar Typhimurium, Yersinia pseudotuberculosis [Bevill 1974, Matsuhashi 1966]

Cofactors:
- NAD+; Yersinia pseudotuberculosis [Yu 1992]
- NAD+ (catalytic prosthetic group, NAD+ serves as a hydride carrier receiving the 4H of the substrate in the oxidative half-reaction and passing the reducing equivalents to C-6 in the reductive half-reaction, the substrate is bound to the si-face of the nicotinamide ring); Yersinia pseudotuberculosis [Hallis 1998]
- NAD+ (dependent); Yersinia pseudotuberculosis [Vogan 2002, Vogan 2004]
- NAD+ (required); Salmonella enterica subsp. enterica serovar Typhimurium, Yersinia pseudotuberculosis [Hey 1966, Matsuhashi 1966]
- NAD+ (two binding sites per enzyme molecule); Yersinia pseudotuberculosis [He 1996]
- NADP+ (20% of the activity with NAD+); Yersinia pseudotuberculosis [Yu 1992]

Inhibitors (-):
- CDP-4-keto-6-deoxy-D-glucose; Yersinia pseudotuberculosis [Matsuhashi 1966]
- CDP-6-deoxy-6,6-difluoro-D-glucose (Ki: 0.94 mM); Yersinia pseudotuberculosis [Chang 1998]
- heavy metal ions; Salmonella enterica subsp. enterica serovar Typhimurium [Bevill 1974]
- p-chloromercuriphenylsulfonate; Salmonella enterica subsp. enterica serovar Typhimurium, Yersinia pseudotuberculosis [Hey 1966, Matsuhashi 1966]
- phosphate (high concentrations); Salmonella enterica subsp. enterica serovar Typhimurium [Bevill 1974]

Ki:
- 0.94 mM for CDP-6-deoxy-6,6-difluoro-D-glucose; Yersinia pseudotuberculosis [Chang 1998]

KM:
- 0.00015 mM for CDP-D-glucose (mutant H17G); Yersinia pseudotuberculosis [He 1996]
- 0.00024 mM for CDP-D-glucose (mutant K21I); Yersinia pseudotuberculosis [He 1996]
- 0.0003 mM for CDP-D-glucose (wild-type); Yersinia pseudotuberculosis [He 1996]
- 0.017 mM for CDP-D-glucose; Yersinia pseudotuberculosis [Matsuhashi 1966]
- 0.222 mM for CDP-D-glucose; Yersinia pseudotuberculosis [Yu 1992]
- 0.4 mM for CDP-D-glucose; Salmonella enterica subsp. enterica serovar Typhimurium [Hey 1966]

kcat:
- 2.33 s-1 for CDP-D-glucose (mutant K21I); Yersinia pseudotuberculosis [He 1996]
- 3.69 s-1 for CDP-D-glucose (wild-type enzyme); Yersinia pseudotuberculosis [He 1996]
- 4.24 s-1 for CDP-D-glucose (mutant H17G); Yersinia pseudotuberculosis [He 1996]

Specific activity:
- 0.445 µmol/min/mg; Yersinia pseudotuberculosis [Matsuhashi 1966]
- 2.78 µmol/min/mg (mutant H17G); Yersinia pseudotuberculosis [He 1996]
- 3.18 µmol/min/mg; Yersinia pseudotuberculosis [Yu 1992]
- 6.4 µmol/min/mg; Salmonella enterica subsp. enterica serovar Typhimurium [Hey 1966]

Variants:
- H17G (mutant with increased kcat and reduced Km); Yersinia pseudotuberculosis [He 1996]
- K21I (mutant with reduced Km and kcat); Yersinia pseudotuberculosis [He 1996]

Subunits:
- dimer (2 * 40280, electrospray ionization MS); Yersinia pseudotuberculosis [Chang 1998]
- dimer (2 * 42500, SDS-PAGE); Yersinia pseudotuberculosis [Yu 1992]
- dimer (2 * 43000, SDS-PAGE); Yersinia pseudotuberculosis [Gonzalez-Porque 1972]
- tetramer; Salmonella enterica subsp. enterica serovar Typhi [Koropatkin 2005]
- tetramer (4 * 40000); Yersinia pseudotuberculosis [Vogan 2004]

Molecular weight:
- 160000 Da (gel filtration); Yersinia pseudotuberculosis [Vogan 2002, Vogan 2004]
- 40000 Da (4 * 40000); Yersinia pseudotuberculosis [Vogan 2004]
- 40280 Da (2 * 40280, electrospray ionization MS); Yersinia pseudotuberculosis [Chang 1998]
- 42500 Da (2 * 42500, SDS-PAGE); Yersinia pseudotuberculosis [Yu 1992]
- 43000 Da (2 * 43000, SDS-PAGE); Yersinia pseudotuberculosis [Gonzalez-Porque 1972]
- 70000-100000 Da (gel filtration); Yersinia pseudotuberculosis [Gonzalez-Porque 1972]
- 86000 Da (gel filtration); Yersinia pseudotuberculosis [Yu 1992]

pH optimum:
- 7.2; Salmonella enterica subsp. enterica serovar Typhimurium [Hey 1966]
- 8-8.5; Yersinia pseudotuberculosis [Matsuhashi 1966]
- 8-9; Salmonella enterica subsp. enterica serovar Typhimurium [Bevill 1974]

pH range:
- 4.5 (not active below); Salmonella enterica subsp. enterica serovar Typhimurium [Hey 1966]

pH stability:
- 5.5 (not stable below); Yersinia pseudotuberculosis [Gonzalez-Porque 1972]

Thermal stability:
- unstable at; Yersinia pseudotuberculosis [Matsuhashi 1966]

Stability:
- stable to freezing in all stages of purification; Salmonella enterica subsp. enterica serovar Typhimurium [Hey 1966]
- unstable in dilute salt solutions; Yersinia pseudotuberculosis [Gonzalez-Porque 1972]
- unstable to intermittant freezing and thawing; Yersinia pseudotuberculosis [Matsuhashi 1966]

Storage:
- -20°C, 0.02 M phosphate buffer, pH 7.5, several months, stable; Yersinia pseudotuberculosis [Matsuhashi 1966]
- -20°C, several months, no loss of activity; Yersinia pseudotuberculosis [Gonzalez-Porque 1972]

Crystal structure:
- crystallization of selenomethionine-labeled CDP-D-glucose 4,5-dehydratase and of selenomethionine-labeled CDP-D-glucose 4,5-dehydratase complexed with the substrate analog CDP-D-xylose, hanging-drop vapor diffusion, batch method at room temperature; Salmonella enterica subsp. enterica serovar Typhi [Koropatkin 2005]
- with NAD+, hanging drop vapor diffusion method; Yersinia pseudotuberculosis [Vogan 2002, Vogan 2004]

Cloning:
- expression in Escherichia coli; Yersinia pseudotuberculosis, Salmonella enterica subsp. enterica serovar Typhi [He 1996, Koropatkin 2005]

Purification:
- mutant H17G; Yersinia pseudotuberculosis [He 1996]
- partial; Salmonella enterica subsp. enterica serovar Typhimurium, Yersinia pseudotuberculosis [Bevill 1974, Matsuhashi 1966, Gonzalez-Porque 1972]
- recombinant; Salmonella enterica subsp. enterica serovar Typhi [Koropatkin 2005]

Names used:
- CDP-D-glucose 4,6-dehydratase; Salmonella enterica subsp. enterica serovar Typhi [Koropatkin 2005]

References:
[Glaser 1971] Glaser, L.; Zarkowsky, H. Dehydration in nucleotide-linked deoxysugar synthesis (1971), The Enzymes, 3rd Ed. (Boyer, P. D. , ed. ), 5, 465-480.
[Bevill 1974] Bevill, R.D. Cytidin-5'-diphospho-glucose (1974), Methods Enzym. Anal. , 3rd Ed. (Bergmeyer, H. U. , ed. ), 2, 2260-2263.
[Hey 1966] Hey, A.E.; Elbein, A.D. Biosynthesis of tyvelose. The purification and properties of cytidine diphosphate D-glucose oxidoreductase (1966), J. Biol. Chem., 241, 5473-5478.
[Matsuhashi 1966] Matsuhashi, S.; Matsuhashi, M.; Brown, J.G.; Strominger, J.L. Enzymatic synthesis of cytidine diphosphate 3,6-dideoxyhexoses. 3. Cytidine diphosphate D-glucose oxidoreductase (1966), J. Biol. Chem., 241, 4283-4287.
[He 1996] He, X.; Thorson, J.S.; Liu, H. Probing the coenzyme and substrate binding events of CDP-D-glucose 4,6-dehydratase: mechanistic implications (1996), Biochemistry, 35, 4721-4731.
[Gavini 1997] Gavini, N.; Hausman, B.S.; Pulakat, L.; Schreiner, R.P.; Williamson, J.A. Identification and mutational analysis of rfbG, the gene encoding CDP-D-glucose-4,6-dehydratase, isolated from free living soil bacterium Azotobacter vinelandii (1997), Biochem. Biophys. Res. Commun., 240, 153-161.
[Hallis 1998] Hallis, R.M.; Liu, H. Stereospecificity of hydride transfer for the catalytically recycled NAD+ in CDP-D-glucose 4,6-dehdratase (1998), Tetrahedron, 54, 15975-15982.
[Chang 1998] Chang, C.W.T.; Chen, X.H.; Liu, H. CDP-6-deoxy-6,6-difluoro-D-glucose: a mechanism-based inhibitor for CDP-D-glucose 4,6-dehydratase (1998), J. Am. Chem. Soc., 120, 9698-9699.
[Russell 1991] Russell, R.N.; Liu, H.w. Stereochemical and mechanistic studies of CDP-D-glucose oxidoreductase isolated from Yersinia pseudotuberculosis (1991), J. Am. Chem. Soc., 113, 7777-7778.
[Yu 1992] Yu, Y.; Russell, R.N.; Thorson, J.S.; Liu, L.i.; Liu, H.w. Mechanistic studies of the biosynthesis of 3,6-dideoxyhexoses in Yersinia pseudotuberculosis. Purification and stereochemical analysis of CDP-D-glucose oxidoreductase (1992), J. Biol. Chem., 267, 5858-5875.
[Gonzalez-Porque 1972] Gonzalez-Porque, P.; Strominger, J.L. Enzymatic synthesis of cytidine diphosphate 3,6-dideoxyhexoses. VI. Purification to homogeneity and some properties of cytidine diphosphate-D-glucose oxidoreductase, enzyme E1 and enzyme E3 (1972), J. Biol. Chem., 247, 6748-6756.
[Vogan 2002] Vogan, E.M.; Bellamacina, C.R.; He, X.; Foxman, B.M.; Ringe, D.; Liu, H.W.; Petsko, G.A. Purification, crystallization and molecular symmetry of CDP-D-glucose 4,6-dehydratase from Yersinia pseudotuberculosis (2002), Acta Crystallogr. Sect. D, 58, 370-373.
[Vogan 2004] Vogan, E.M.; Bellamacina, C.; He, X.; Liu, H.W.; Ringe, D.; Petsko, G.A. Crystal structure at 1.8 A resolution of CDP-D-glucose 4,6-dehydratase from Yersinia pseudotuberculosis (2004), Biochemistry, 43, 3057-3067.
[Koropatkin 2005] Koropatkin, N.M.; Holden, H.M. Structure of CDP-D-glucose 4,6-dehydratase from Salmonella typhi complexed with CDP-D-xylose (2005), Acta Crystallogr. Sect. D, 61, 365-373.